A compound

Properties:
* Formula: C7H5NS2
* Exact mass: 166.9863
* Mol weight: 167.26

This compound is 2-Mercaptobenzothiazole.
KEGG compound C14437
Also called: Captax

Cross-references:
* CAS: 149-30-4
* PubChem: 17395437
* ChEBI: 34292
* PDB-CCD: XO9[PDBj]
* NIKKAJI: J2.552F
